# HMG-CoA reductase inhibitors
KEGG reference pathway map07024
Class: Pathway map

HMG-CoA reductase inhibitors, also known as statins, are a class of cholesterol lowering drugs that target HMG-CoA reductase in the mevalonate pathway. In 1971 Akira Endo and his team working for the Japanese pharmaceutical company Sankyo started a project to search for microbial metabolites that would inhibit HMG-CoA reductase, the rate-limiting enzyme in the cholesterol biosynthesis, hoping that certain microorganisms would produce such inhibitors as a weapon against other microbes. After screening 6,000 microbial strains mevastatin was discovered from Penicillium citrinum, but the clinical trial of mevastatin was not completed because of its toxicity. The first successful statin was lovastatin isolated from Aspergillus terreus by Merck, which had repeated Sankyo's approach to microbial screening. Following the first generation statins that are based on natural products, the second and the third generation statins were developed using chemical synthesis.

Compounds:
- (S)-3-Hydroxy-3-methylglutaryl-CoA (C00356)
- Pitavastatin (C13334)
- Mevastatin (C13963)

References:
- Sano T et al. [Medicinal Chemistry, an Introduction (7th ed)] (In Japanese) Nankodo (2002)
- Fukai S. [New Drugs Today (6th ed)] (In Japanese) Jiho (1995)
- Walter S. Drug Discovery: A History Wiley (2005)
- Japan Pharmaceutical Association (ed). [Face of Medecine: Structure Activity Relationship] (In Japanese) Yakuji Nippo (1999)
- Noguchi S and Hibino S (eds). [Medicinal Chemistry: Bridge Between Biology (3rd ed)] (In Japanese) Hirokawa (2002)
- Teramoto T (ed). [Statins Q & A] (In Japanese) Iyaku journal (2001)
- Takamisawa I and Shiba M. [Structure, activity and metabolism of statins.] (In Japanese) Chiryogaku 36(5):35-40 (2002)
- Furberg CD. Natural statins and stroke risk. Circulation 99:185-8 (1999) PMID:9892578
- Veillard NR and Mach F. Statins: the new aspirin? Cell Mol Life Sci 59:1771-86 (2002) doi:10.1007/PL00012505
- Endo A. The discovery and development of HMG-CoA reductase inhibitors. 1992. Atheroscler Suppl 5:67-80 (2004) doi:10.1016/j.atherosclerosissup.2004.08.026
- PubMed ids linked to this entry: 12530513, 15531278, 9892578
